Pathway figure: This putative pathway suggests that nilotinib improves mitochondrial function through nuclear factor K B (NFKB)-dependent signaling in 3xTg-AD astroglia
Paper: Nilotinib Improves Bioenergetic Profiling in Brain Astroglia in the 3xTg Mouse Model of Alzheimer’s Disease. Aida Adlimoghaddam, et al. Aging Dis. 2021 Apr;12(2):441-465. PMC7990369, Figure 13
Automatic matches of the figure's words to Homo sapiens gene names (unchecked): CHUK, IKBKG, IKBKB, CAMK2B, NFKB1, NFKB2, REL, RELA, RELB, COX4I1, COX6A1, COX6A2, COX6B1, COX7A1, COX7A2, COX8A, COX10, COX11, COX5A, COX17, COX4I2, COX8C, COX5B, COX7B, COX15, COX6B2, COX7B2, PPARGC1A

Caption: This putative pathway suggests that nilotinib improves mitochondrial function through nuclear factor κ B (NF-κB)-dependent signaling in 3xTg-AD astroglia. It is hypothesized that nilotinib activates CAMKII as well as a signal cascade resulting in degradation of the NF-κB subunit IκB. The NF-κB dimer then translocates from the cytoplasm to the nucleus where it binds to a DNA consensus sequence of target genes. It is also hypothesized that nilotinib triggers the NF-κB complex (downstream target of CAMKII) to move into the mitochondrion, where is thought to interact with OXPHOS genes that leads to bioenergetic improvement (ATP, oxygen consumption rate (OCR)), as well as an increase in the expression of mitochondrial complex proteins subunits (Complexes I, III, IV, and V), cytochrome c oxidase (COX), mitochondrial biogenesis (PGC1-α and Nrf2), and mitochondrial dynamics (Mfn1). Findings from our current study importantly show that mitochondrial OCR and ATP levels were significantly reduced in the presence of the IKK inhibitor (Bay11-7082). This figure was developed using the BioRender online software tool.
